Organisms with evidence: Chromohalobacter israelensis DSM 3043, Klebsiella oxytoca
Source: MetaCyc

Steps:
1. sulfoacetaldehyde + NADPH + H+ => isethionate + NADP+ (EC 1.1.1.313)
   enzyme: sulfoacetaldehyde reductase [Chromohalobacter salexigens], encoded by isfD (Csal_0161)
   enzyme: sulfoacetaldehyde reductase [Klebsiella oxytoca], encoded by isfD (D3U1D9)

Genes (1): isfD

The pathway described above is: sulfoacetaldehyde degradation III

Identifier: PWY-6718
Pathway class: Sulfoacetaldehyde Degradation
Expected taxonomic range: Bacteria
